THAO, Cytochrome P450 (MITE MITE0000135; uniprot D7MKC0, genpept EFH40098.1)

Cofactors: Heme, Fe
Previously referenced retired MIBiG ID BGC0002857.

Reaction 1: hydroxylation. Hydroxylates the intermediate in the thalianin pathway in Arabidopsis thaliana ssp. lyrata
  CC(C)=CCC/C(C)=C/CC[C@@H](C)[C@@]1(C)CCC2=C1[C@@H](O)C[C@H]1C(C)(C)[C@@H](O)CC[C@]21C => CC(C)=CCCC(C)=CC(=O)[C@H](O)[C@@H](C)[C@@]1(C)CCC2=C1[C@@H](O)C[C@H]1C(C)(C)[C@@H](O)CC[C@]21C (Hydroxylates (+)-3beta,7beta-thalianol to become (-)-16-keto-3beta,7beta,15-thaliantriol) [intermediate]
  reaction SMARTS: [#6:1]-[#6:2](=[#6:4]-[#6:5]-[#6:6]-[#6:7](=[#6:9]-[#6:10]-[#6:11]-[#6@:12](-[#6@@:14]1(-[#6:19]2-[#6@:20](-[#6:22]/[#6@@:23]3-[#6@@:31](/[#6:32])(-[#6:18]=2-[#6:17]-[#6:16]-1)-[#6:30]-[#6:29]-[#6@:27](/[#8:28])-[#6:24]-3(-[#6:26])-[#6:25])/[#8:21])/[#6:15])\[#6:13])-[#6:8])-[#6:3]>>[#6:3]-[#6:2](=[#6:4]-[#6:5]-[#6:6]-[#6:7](=[#6:9]-[#6:10](-[#6@@:11](-[#6@:12](-[#6@@:14]1(-[#6:19]2-[#6@:20](-[#6:22]/[#6@@:23]3-[#6@@:31](/[#6:32])(-[#6:18]=2-[#6:17]-[#6:16]-1)-[#6:30]-[#6:29]-[#6@:27](/[#8:28])-[#6:24]-3(-[#6:26])-[#6:25])/[#8:21])/[#6:15])\[#6:13])\[#8])=[#8])-[#6:8])-[#6:1]
  evidence: Heterologous expression; doi:10.1038/s41467-020-19153-6

References: doi:10.1038/s41467-020-19153-6